Type: protein
Organism: Homo sapiens

Targets:
- [this protein] up-regulates the activity of GNA14 by binding. PMID 31160049
- [this protein] up-regulates the activity of GNAI1 by binding. PMID 31160049
- [this protein] up-regulates the activity of GNAI3 by binding. PMID 31160049
- [this protein] up-regulates the activity of GNAL by binding. PMID 31160049
- [this protein] up-regulates the activity of GNAO1 by binding. PMID 31160049
- [this protein] up-regulates the activity of GNAQ by binding. PMID 31160049
- [this protein] up-regulates the activity of GNAS by binding. PMID 31160049
- [this protein] up-regulates the activity of GNAZ by binding. PMID 31160049

Regulator: P2RY11
Identifier: Q96G91
Protein name: P2Y purinoceptor 11